MNXR205650: reaction in the MetaNetX namespace

Reaction: 2 adenosine 3',5'-bisphosphate + molybdopterin = precursor Z hydrate + 2 3'-phosphoadenylyl sulfate
Not balanced or not checked.

The same reaction in each source database:
- VMH HMR_7146: 2 Phosphoadenosine phosphosulfate + Cyclic pyranopterin monophosphate => 2 adenosine 3,5-bismonophosphate(4-) + Molybdopterin
